AMP biosynthesis via salvage pathway in Streptococcus pyogenes serotype M49 (strain NZ131)

Class: Purine metabolism

Sub-pathway: AMP from ADP
Step 1 of 1: Adenylate kinase, gene adk (Spy49_0069), UniProt B5XJ57, EC 2.7.4.3
  AMP + ATP = 2 ADP [RHEA:12973]
  Location: Cytoplasm
  Evidence for the pathway: by sequence model

Sub-pathway: AMP from adenine
Step 1 of 1: Adenine phosphoribosyltransferase, gene apt (Spy49_0736), UniProt B5XL39, EC 2.4.2.7
  AMP + diphosphate = 5-phospho-alpha-D-ribose 1-diphosphate + adenine [RHEA:16609]
  Location: Cytoplasm
  Function: Catalyzes a salvage reaction resulting in the formation of AMP, that is energically less costly than de novo synthesis.
  Evidence for the pathway: by sequence model
